Kinetic measurements of one enzymatic reaction
Escherichia coli: enzyme, panE (P0A9J4). Source: Crystal structure of Escherichia coli ketopantoate reductase in a ternary complex with NADP+ and pantoate bound: substrate recognition, conformational change, and cooperativity (PMID 17229734).
  - forward direction; Kd((R)-Pantoate) 0.0011 ± 3e-05 M

Reaction: (R)-Pantoate + KPR-NADPH complex <-> KPR-NADPH-(R)-Pantoate complex (SABIO-RK)